Ginsenoside Rh4 Improves Hepatic Lipid Metabolism and Inflammation in a Model of NAFLD by Targeting the Gut Liver Axis and Modulating the FXR Signaling Pathway
Ginsenoside Rh4 Improves Hepatic Lipid Metabolism and Inflammation in a Model of NAFLD by Targeting the Gut Liver Axis and Modulating the FXR Signaling Pathway. Siming Yang, et al. Foods. 2023 Jul;12(13). PMC10341168, F9

Mechanism of ginsenoside Rh4 in the treatment of NAFLD through FXR signaling pathway and related changes in the gut–liver axis

Candidate Homo sapiens genes, from OCR of the figure and alias matching: CYP8B1, FASN, TG
